Putrescine
Ovis aries, Comparative Toxicogenomics Database, MeSH D011700

Effects on cell and tissue processes:
- [bisphenol A results in increased putrescine biosynthetic process] which results in increased abundance of Putrescine, in Trophoblasts, Cell Line (PMID 29635046)
